Felodipine
organism not stated, Comparative Toxicogenomics Database, MeSH D015736

Felodipine results in increased activity of protein mutant form:
- CFTR (PMID 21568323)
